Organism: Mus musculus
Source: CellChatDB v2

Ligand -> receptor pairs (+ joins subunits):
1. Cd1d1 -> Ceacam5 (cell-cell contact; PMID 24104458)
2. Cd209a -> Ceacam1 (cell-cell contact; PMID 16282604, 6246332)
3. Cd8a -> Ceacam5 (cell-cell contact; PMID 24104458)
4. Ceacam1 -> Ceacam5 (cell-cell contact; PMID 11590190)
5. Sele -> Ceacam1 (cell-cell contact; PMID 1378450)
6. Ceacam2 -> Cd209c (cell-cell contact; PMID 16282604, 16246332)
7. Ceacam2 -> Cd209a (cell-cell contact; PMID 16282604, 16246332)
8. Ceacam2 -> Cd209d (cell-cell contact; PMID 16282604, 16246332)
9. Ceacam2 -> Cd209b (cell-cell contact; PMID 16282604, 16246332)
10. Ceacam2 -> Cd209e (cell-cell contact; PMID 16282604, 16246332)
11. Ceacam1 -> Cd209c (cell-cell contact; PMID 16282604, 16246332)
12. Ceacam1 -> Cd209d (cell-cell contact; PMID 16282604, 16246332)
13. Ceacam1 -> Cd209b (cell-cell contact; PMID 16282604, 16246332)
14. Ceacam1 -> Cd209e (cell-cell contact; PMID 16282604, 16246332)
15. Ceacam2 -> Ceacam2 (cell-cell contact; PMID 21982860)
16. Ceacam1 -> Ceacam2 (cell-cell contact; PMID 21982860)
17. Ceacam1 -> Ceacam1 (cell-cell contact; PMID 21982860)
18. Ceacam2 -> Psg20 (cell-cell contact; PMID 24743304)
19. Ceacam1 -> Psg20 (cell-cell contact; PMID 24743304)
20. Ceacam2 -> Sele (cell-cell contact; PMID 1378450)
21. Ceacam2 -> Cd8a (cell-cell contact; PMID 24104458)
22. Ceacam1 -> Cd8a (cell-cell contact; PMID 24104458)
23. Ceacam2 -> Cd1d2 (cell-cell contact; PMID 24104458)
24. Ceacam2 -> Cd1d1 (cell-cell contact; PMID 24104458)
25. Ceacam1 -> Cd1d2 (cell-cell contact; PMID 24104458)
26. Ceacam1 -> Cd1d1 (cell-cell contact; PMID 24104458)

Ligand-side genes: Cd1d1 (Antigen-presenting glycoprotein CD1d1); Cd209a (CD209 antigen-like protein A); Cd8a (T-cell surface glycoprotein CD8 alpha chain); Ceacam1 (Cell adhesion molecule CEACAM1); Ceacam2 (Cell adhesion molecule CEACAM2); Sele (E-selectin)
Receptor genes: Cd1d1 (Antigen-presenting glycoprotein CD1d1); Cd1d2 (Antigen-presenting glycoprotein CD1d2); Cd209a (CD209 antigen-like protein A); Cd209b (CD209 antigen-like protein B); Cd209c (CD209 antigen-like protein C); Cd209d (CD209 antigen-like protein D); Cd209e (CD209 antigen-like protein E); Cd8a (T-cell surface glycoprotein CD8 alpha chain); Ceacam1 (Cell adhesion molecule CEACAM1); Ceacam2 (Cell adhesion molecule CEACAM2); Ceacam5 (Cell adhesion molecule CEACAM5); Psg20; Sele (E-selectin)

Signalling family: CEACAM signalling